MNXR197286: reaction in the MetaNetX namespace

Reaction: hexadecanoyl-CoA (MNXM1106160) + sphing-4-enine (MNXM1364421) = N-hexadecanoylsphing-4-enine (MNXM1371309) + H(+) (MNXM1) + CoA (MNXM727276)
Mass and charge balanced.
Compounds:
- hexadecanoyl-CoA (MNXM1106160; chebi:57379), C37H62N7O17P3S, charge -4, SMILES CCCCCCCCCCCCCCCC(=O)SCCNC(=O)CCNC(=O)[C@H](O)C(C)(C)COP(=O)([O-])OP(=O)([O-])OC[C@H]1O[C@@H](N2C=NC3=C2N=CN=C3N)[C@H](O)[C@@H]1OP(=O)([O-])[O-]
- sphing-4-enine (MNXM1364421; chebi:57756), C18H38NO2, charge 1, SMILES CCCCCCCCCCCCC/C=C/[C@@H](O)[C@@H]([NH3+])CO
- N-hexadecanoylsphing-4-enine (MNXM1371309; chebi:72959), C34H67NO3, charge 0, SMILES CCCCCCCCCCCCC/C=C/[C@@H](O)[C@H](CO)NC(=O)CCCCCCCCCCCCCCC
- H(+) (MNXM1; mnx:PROTON), H, charge 1, SMILES [H+]
- CoA (MNXM727276; chebi:57287), C21H32N7O16P3S, charge -4, SMILES CC(C)(COP(=O)([O-])OP(=O)([O-])OC[C@H]1O[C@@H](N2C=NC3=C2N=CN=C3N)[C@H](O)[C@@H]1OP(=O)([O-])[O-])[C@@H](O)C(=O)NCCC(=O)NCCS

The same reaction in each source database:
- Rhea 36687: sphing-4-enine + hexadecanoyl-CoA = N-hexadecanoylsphing-4-enine + CoA + H(+)
